Relations of Homo sapiens TMA7 in Comparative Toxicogenomics Database, through Pathway Commons
This database curates links between chemicals and genes. Its gene-to-gene pairs are inferred by rule, often only because both genes are linked to the same chemical, so the cited papers may not show a direct effect.

TMA7 has its expression controlled by FGF2 [PMID 37664457].
TMA7 has its state changed by AQP7 [PMID 11972053, 32406909]; AQP9 [PMID 11972053, 19341753, 32406909]; AS3MT [PMID 28537708, 32406909]; CTSL [PMID 23968587, 32406909]; GSTO1 [PMID 16930657, 32406909]; PNP [PMID 12928150, 19248796, 32406909]; SLCO1B1 [PMID 16479312, 32406909].
TMA7 is affected by CGP 52608 [PMID 28238834]; N(alpha)-methyl-L-tryptophan [PMID 31054353]; Selenium [PMID 19244175]; arsenite(3-) [PMID 32406909]; bisphenol A [PMID 25181051, 29275510, 30245210, 30903817, 33376534]; bleomycin A5 [PMID 21040473]; chloropicrin [PMID 26352163]; copper(II) sulfate [PMID 19549813]; crocidolite asbestos [PMID 29523930]; disodium selenite [PMID 18175754]; doxorubicin [PMID 29803840]; hydralazine [PMID 17183730]; ivermectin [PMID 32959892]; nickel sulfate [PMID 22714537]; perfluorooctanoic acid [PMID 26879310]; potassium chromate [PMID 22714537]; ribonucleotide; sodium arsenite [PMID 22714537, 29361514, 34032870]; tetrahydropalmatine [PMID 20109541]; valproic acid [PMID 17183730].
TMA7 is in a complex with G3BP1; RORA.